Aldosterone-induced Sgk1 relieves Dot1a-Af9–mediated transcriptional repression of epithelial Na+ channel A
Aldosterone-induced Sgk1 relieves Dot1a-Af9–mediated transcriptional repression of epithelial Na+ channel α             . Wenzheng Zhang, et al. J Clin Invest. 2007 Mar 1;117(3):773-783. PMC1804379, F7

Under basal conditions, Dot1a and Af9 form a nuclear complex that directly or indirectly binds specific sites of the ENaCα promoter, leading to hypermethylation of histone H3 Lys79 and repression of ENaCα transcription. Aldosterone stimulates ENaCα transcription by regulating 2 different pathways. In the classical pathway, aldosterone binds and activates the nuclear hormone receptors (NR) that are either glucocorticoid receptor and/or mineralocorticoid receptor homo- or heterodimers to bind the glucocorticoid response element in the ENaCα promoter and transactivate ENaCα. In a parallel pathway, aldosterone releases the repression of ENaCα by (a) downregulating Dot1a () and Af9 expression (), and thus the amount of Dot1a-Af9 complex, presumably via nuclear receptor–dependent or –independent (not shown) mechanisms and/or (b) decreasing the Dot1a-Af9 interaction via Sgk1-mediated phosphorylation of Af9 to limit their availability, leading to histone H3 Lys79 hypomethylation at specific subregions of the ENaCα promoter. Sgk1 might join and downregulate the Dot1a-Af9 complex associated with the ENaCα promoter (not shown for simplicity). In all cases, Af9-free Dot1a binds DNA nonspecifically and catalyzes histone H3 Lys79 methylation throughout the genome under basal conditions (not shown). A hypothetical opposing interaction between the nuclear receptor–aldosterone complex and the Dot1a-Af9 complex (dotted line) may tune the ultimate level of ENaCα transcription. Meth, methylation.

Possible Mus musculus genes, matched automatically to the figure's text: nr, Sgk1, H3
